cis-Zeatin riboside monophosphate + H2O <=> cis-Zeatin riboside + Orthophosphate
KEGG reaction R08079

## Equation
cis-Zeatin riboside monophosphate + H2O <=> cis-Zeatin riboside + Orthophosphate

## Compounds
  H2O (C00001, H2O)
  Orthophosphate (C00009, H3PO4)
  cis-Zeatin riboside monophosphate (C16441, C15H22N5O8P)
  cis-Zeatin riboside (C16449, C15H21N5O5)

## Substrate-product pairs
  cis-Zeatin riboside monophosphate / cis-Zeatin riboside (RC00017)

## Pathways
  Zeatin biosynthesis (map00908)
  Metabolic pathways (map01100)
  Biosynthesis of secondary metabolites (map01110)
